HOOK1 (hook homolog 1 (Drosophila))
Signalling relations curated in SPIKE. Organism: Homo sapiens.

- Interacts with: CDC5L (Y2H) [PMID 17145710]; AKTIP (Y2H) [PMID 17145710, 17353931]; ZNF250 (IP) [PMID 16189514]